CA4 (Homo sapiens): relations recorded in Comparative Toxicogenomics Database
Pathway Commons computed the links between genes from records about chemicals. Many just mean that two genes share a chemical or a treatment in the cited papers.

CA4 has its expression controlled by NOG [PMID 27188386].
CA4 is affected by 17beta-estradiol [PMID 22217510]; 2,3,7,8-tetrachlorodibenzodioxine [PMID 21998131]; 5-aza-2'-deoxycytidine [PMID 23300844]; N(alpha)-methyl-L-tryptophan [PMID 31054353]; N-methyl-4-phenylpyridinium [PMID 24810058]; Sulfates [PMID 15664814]; acetazolamide; aldehyde [PMID 25014914]; amphotericin B [PMID 28534445]; atrazine [PMID 22378314, 25929836]; belinostat [PMID 27188386]; benzo[a]pyrene [PMID 27901495]; bis(2-ethylhexyl) phthalate [PMID 31163220]; bromate salt [PMID 15664814]; butanal [PMID 26079696]; cadmium atom [PMID 24376830]; carbonates [PMID 15664814]; chloric acid [PMID 15664814]; cisplatin [PMID 23300844]; dorsomorphin [PMID 27188386]; entinostat [PMID 27188386]; mercury dibromide [PMID 26272509, 27188386]; methylmercury chloride [PMID 28001369]; molybdate [PMID 15664814]; nitric acid [PMID 15664814].
CA4 is affected by norethisterone acetate [PMID 22217510]; oryzalin; p-chloromercuribenzoic acid [PMID 26272509]; panobinostat [PMID 26272509, 27188386]; paracetamol [PMID 26690555]; pentanal [PMID 26079696]; phenylmercury acetate [PMID 26272509, 27188386]; propanal [PMID 26079696]; sodium silicate [PMID 15664814]; sulfamic acid [PMID 15664814]; trichostatin A [PMID 24935251, 26272509, 27188386]; tungstate [PMID 15664814]; valproic acid [PMID 23179753, 24383497, 25192806, 25979313, 26272509, 27188386]; vorinostat [PMID 26272509, 27188386].